cyanine 863
Rattus norvegicus, Comparative Toxicogenomics Database, MeSH C016855

Cyanine 863 results in decreased activity of protein:
- Slc22a3 (PMID 12181285)
